Ephb1 (MGI:MGI:1096337)
Organism: Mus musculus
Type: Gene Ontology causal activity model

Annotated activities:
- Ephb1 has axon guidance receptor activity [direct assay: PMID 11532925]
- Ephb1 acts causally upstream of or within central nervous system projection neuron axonogenesis (occurs in optic tract) [mutant phenotype: PMID 12971893]
- Ephb1 acts causally upstream of or within axon guidance (occurs in glutamatergic neuron; occurs in anterior commissure) [mutant phenotype: PMID 24997765]
- Ephb1 acts causally upstream of or within dendritic spine development [sequence orthology: PMID 17310244]
- Ephb1 acts causally upstream of or within axon guidance [mutant phenotype: PMID 16701205]
- Ephb1 acts causally upstream of or within retinal ganglion cell axon guidance (occurs in retina) [direct assay: PMID 12971893]
- Ephb1 acts causally upstream of or within cranial nerve development [mutant phenotype: PMID 12971893]
- Ephb1 acts causally upstream of or within optic nerve morphogenesis [mutant phenotype: PMID 12971893]
- Ephb1 acts causally upstream of or within camera-type eye morphogenesis [mutant phenotype: PMID 12971893]
- Ephb1 acts causally upstream of or within dendritic spine morphogenesis [mutant phenotype: PMID 17310244]
- Ephb1 acts causally upstream of or within immunological synapse formation [sequence orthology: PMID 17310244]
- Ephb1 acts causally upstream of or within central nervous system projection neuron axonogenesis (occurs in retina) [direct assay: PMID 12971893]
- Ephb1 acts causally upstream of or within axon guidance (occurs in optic tract) [mutant phenotype: PMID 12971893]
- Ephb1 acts causally upstream of or within ephrin receptor signaling pathway [direct assay: PMID 17310244]
- Ephb1 has protein-containing complex binding; input Git1 [physical interaction: PMID 17310244]
- Ephb1 has protein-containing complex binding; input Nck2 [physical interaction: PMID 17310244]
- Ephb1 has transmembrane-ephrin receptor activity [author statement supported by traceable reference: PMID 11532925]
Other statements:
- Ephb1 (located in axon) [direct assay: PMID 16701205]
- Ephb1 (located in cytoplasm) [direct assay: PMID 12093895]
- Ephb1 (located in filopodium tip) [direct assay: PMID 24305805]
- Ephb1 (located in membrane raft (part of T cell)) [direct assay: PMID 15502157]
- Ephb1 (located in membrane) [direct assay: PMID 12093895]
- Ephb1 (located in plasma membrane) [author statement supported by traceable reference: PMID 11532925]